Trinitrotoluene
Mus musculus, Comparative Toxicogenomics Database, MeSH D014303

Trinitrotoluene results in increased expression of mRNA:
- Cat, Sod2 (PMID 27322098)

Trinitrotoluene results in increased expression of protein:
- Cat (PMID 27322098)

Interactions in context:
- Trinitrotoluene results in increased expression of and results in increased activity of SOD2 protein (PMID 27322098)
